NGFR
Type: protein
Organism: Homo sapiens
Identifier: P08138
Protein name: Tumor necrosis factor receptor superfamily member 16

Curated causal relations that act on it:
NGF (Beta-nerve growth factor) up-regulates NGFR by binding.
  Evidence (PMID 10764727; Homo sapiens, HEK-293 cell): The low affinity neurotrophin receptor p75ntr can mediate cell survival as well as cell death of neural cells by ngf and other neurotrophins.
  Evidence (PMID 14699954; Homo sapiens): Neurotrophin binding to p75ntrhas also been shown to induce apoptosis

PRKACB (cAMP-dependent protein kinase catalytic subunit beta) up-regulates NGFR by phosphorylation at Ser303 (PEGEKLHsDSGISVD).
  Evidence (PMID 12682012; Homo sapiens, neuron): Pka phosphorylates the p75 receptor and regulates its localization to lipid rafts. activation of camp?PKA Is required for translocation of p75ntr to lipid rafts, and for biochemical and biological activities of p75ntr, such as inactivation of rho and the neurite outgrowth.